Reaction: 5-Oxoavermectin ''2a'' aglycone + NADPH + H+ <=> Avermectin B2a aglycone + NADP+
KEGG reaction R06472

Equation:
5-Oxoavermectin ''2a'' aglycone + NADPH + H+ <=> Avermectin B2a aglycone + NADP+

Compounds:
- NADPH (C00005, C21H30N7O17P3)
- NADP+ (C00006, C21H29N7O17P3)
- H+ (C00080, H)
- 5-Oxoavermectin ''2a'' aglycone (C11970, C34H48O9)
- Avermectin B2a aglycone (C11971, C34H50O9)

Substrate-product pairs:
- NADPH / NADP+ (RC00001)
- 5-Oxoavermectin ''2a'' aglycone / Avermectin B2a aglycone (RC01528)

Pathways:
- Biosynthesis of 12-, 14- and 16-membered macrolides (map00522)

Orthologs:
- C-5 ketoreductase (aveF, K14373)

Comment:
- C-5 ketoreductase,AveF
